iECO103_1326: Transport Outer Membrane Porin
Organism: Escherichia coli O103:H2 str. 12009
21 reactions and 6 genes.

reaction | equation | compartment | EC | gene rule | PMID
3 Phospho D glycerate transport via diffusion extracellular to periplasm | 3-Phospho-D-glycerate [extracellular space] ⇌ 3-Phospho-D-glycerate [periplasm] | several | - | phoE or ompN or ompC | -
Citrate transport via diffusion extracellular to periplasm | Isocitrate [extracellular space] ⇌ Isocitrate [periplasm] | several | - | phoE or ompN or ompC | -
Deoxyribose transport via diffusion extracellular to periplasm | Deoxyribose [extracellular space] ⇌ Deoxyribose [periplasm] | several | - | phoE or ompN or ompC | -
L cystine transport via diffusion extracellular to periplasm | L Cystine [extracellular space] ⇌ L Cystine [periplasm] | several | - | phoE or ompN or ompC | -
AEP transport via diffusion extracellular to periplasm | 2-Aminoethylphosphonate [extracellular space] ⇌ 2-Aminoethylphosphonate [periplasm] | several | - | phoE or ompN or ompC | -
Oxaloacetate transport via diffusion extracellular to periplasm | Oxaloacetate [extracellular space] ⇌ Oxaloacetate [periplasm] | several | 5.3.2.2 | ompN or phoE or ompC | -
Tetrathionate transport via diffusion extracellular to periplasm | Tetrathionate [extracellular space] ⇌ Tetrathionate [periplasm] | several | - | phoE or ompN or ompC | -
D Tagatose transport via diffusion extracellular to periplasm | D-Tagatose [extracellular space] ⇌ D-Tagatose [periplasm] | several | - | phoE or ompN or ompC | -
D Glycerate 2 phosphate transport via diffusion extracellular to periplasm | D-Glycerate 2-phosphate [extracellular space] ⇌ D-Glycerate 2-phosphate [periplasm] | several | - | phoE or ompN or ompC | -
Formamide transport via diffusion extracellular to periplasm | Formamide [extracellular space] ⇌ Formamide [periplasm] | several | - | phoE or ompN or ompC | -
Salmochelin SX via diffusion extracellular to periplasm | Salmochelin-SX [extracellular space] ⇌ Salmochelin-SX [periplasm] | several | - | phoE or ompN or ompC | -
Cisaconitat transport via diffusion extracellular to periplasm | Cis-Aconitate [extracellular space] ⇌ Cis-Aconitate [periplasm] | several | - | phoE or ompN or ompC | -
Aminoimidazole riboside transport via diffusion extracellular to periplasm | Aminoimidazole-riboside [extracellular space] ⇌ Aminoimidazole-riboside [periplasm] | several | - | phoE or ompN or ompC | -
Raffinose transport transport via diffusion extracellular to periplasm | Raffinose [extracellular space] ⇌ Raffinose [periplasm] | several | - | phoE or ompF or ompN or ompC | -
3 hydroxyphenylacetic acid transport via diffusion extracellular to periplasm | 3 Hydroxyphenylacetic acid [extracellular space] ⇌ 3 Hydroxyphenylacetic acid [periplasm] | several | - | phoE or ompF or ompN or ompC | -
D Galactosamine transport transport via diffusion extracellular to periplasm | D Galactosamine [extracellular space] ⇌ D Galactosamine [periplasm] | several | - | phoE or ompF or ompN or ompC | -
Salicin transport transport via diffusion extracellular to periplasm | Salicin [extracellular space] ⇌ Salicin [periplasm] | several | - | phoE or ompF or ompN or ompC | -
Salicin transport via permease | Salicin [periplasm] → Salicin [cytosol] | several | - | ECO103_1665 | -
Cellobiose transport transport via diffusion extracellular to periplasm | Cellobiose [extracellular space] ⇌ Cellobiose [periplasm] | several | - | phoE or ompF or ompN or ompC | -
Cellobiose transport via permease | Cellobiose [periplasm] → Cellobiose [cytosol] | several | - | ECO103_1665 | -
Sucrose transport via permease | Sucrose [periplasm] → Sucrose [cytosol] | several | - | ECO103_2886 | -